INHBB: pathway-derived functional interactions
Reactome functional interaction network. Organism: Homo sapiens.

- INHBB acts on [catalysis] SMAD2, SMAD3.
- INHBB acts on and is inhibited (-) by [activation, inhibition, same complex] INHA.
- INHBB is acted on by [expression control] PAX5.
- INHBB is functionally linked, without direction, to [activation, inhibition] CGA, FSHB.
- INHBB is functionally linked, without direction, to [same complex, shared input] ACVR1B, ACVR1C, ACVR2B, FST, FSTL3.
- INHBB is functionally linked, without direction, to [same reaction] INHBC, INHBE.
- INHBB is inhibited by (-) [inhibition, same complex, same reaction, shared input] INHBA.
- INHBB is inhibited by (-) [inhibition, same complex, shared input] ACVR2A.
- INHBB is inhibited by (-) [inhibition] TGFBR3.